Organism: Homo sapiens

Regulation collected from pathway and interaction resources:
- DCLRE1B (5' exonuclease Apollo) activates [this gene product] [BioGRID, HINT, IntAct, LMPID, Lit-BM-17, SPIKE; PMID 16606622, 16730175, 18202258, 20479256, 21217703, 26496610, 33961781, 18468965, 18469862]
- ATM (Serine-protein kinase ATM) activates [this gene product] [DIP, SPIKE, Wang; PMID 15314656, 16223874, 17525332]
- CDK2 (Cyclin-dependent kinase 2) acts on [this gene product] [ELM, HPRD, PhosphoSite, Sparser, iPTMnet, phosphoELM; PMID 18847512, 27366950, 31723267]
- CHEK2 (Serine/threonine-protein kinase Chk2) inhibits (majority of sources) or activates [this gene product] [RLIMS-P, SPIKE, Wang; PMID 26799419, 19375317]
- HNRNPH1 (Heterogeneous nuclear ribonucleoprotein H) inhibits [this gene product] [SIGNOR; PMID 27117401]
- HNRNPH2 (Heterogeneous nuclear ribonucleoprotein H2) inhibits [this gene product] [SIGNOR; PMID 27117401]
- NSMCE2 (E3 SUMO-protein ligase NSE2) activates [this gene product] [SPIKE; PMID 19308705]
- Signalling regulators without a cited paper, each activates [this gene product]: AURKC [Wang]
- Signalling regulators without a cited paper, each acts on [this gene product]: MAPK1 [PhosphoSite]
- REST (RE1-silencing transcription factor) represses transcription of [this gene product] [ExTRI, NTNU.Curated; PMID 22821339]
- SP1 (Transcription factor Sp1) induces transcription of [this gene product] [ExTRI, TRRUST, DoRothEA confidence D; PMID 19783902]
- hsa-miR-182* targets the mRNA of [this gene product] [miRTarBase; PMID 36426578]
- TERRA acts on [this gene product] [lncrnadb; PMID 19716786]
- Phosphorylation at Ser365 by CDK2 [HPRD, PhosphoSite, Sparser, phosphoELM]; MAPK1 [PhosphoSite]
- Binding partners, no direction known: ACD [HINT, SPIKE; PMID 15231715, 15383534, 16880378, 17145710]; MCPH1 [DIP, HINT, LMPID, Lit-BM-17; PMID 19287395, 33203878]; ORC1 [HINT, SPIKE; PMID 16799465, 18761675]; ORC2 [BioGRID, HINT, IntAct, SPIKE; PMID 16799465, 18761675]; POT1 [HINT, IntAct, SPIKE; PMID 15383534, 19287395, 19651898, 26496610, 33961781, 35271311, 17145710]; SLX4 [HINT, IntAct, Lit-BM-17; PMID 19596235, 19596236, 23994477, 24012755, 25533185]; [this gene product] [HINT, HPRD, Lit-BM-17; PMID 11545737, 18202258, 21217703, 24012755, 24895130, 26748096, 28216226, 33203878, 15383534, 21044950]; TINF2 [DIP, HINT, HPRD, IntAct, Lit-BM-17, SPIKE; PMID 16880378, 19287395, 15316005, 15383534, 18202258, 26496610, 29160297, 33961781, 35271311, 15292264, 21044950, 15181449, 20811636, 23307557, 17145710]; XRCC6 [HINT, HPRD, Lit-BM-17; PMID 10984620, 11112778, 26496610, 21044950]

Intercellular roles and location: intracellular

Target: TERF2
Identifier: Q15554
Protein name: Telomeric repeat-binding factor 2